Subunit: RPS21
Organism: Homo sapiens

Complexes listed under this subunit:
- HT_DM_Cluster9: PGP, CCS, ZBTB39, NUP42, CYTH3, KLK1, PRSS1, GOT1, KLK2, SDHA, PRSS3, PPP1CC, PPP1CA, RPS21, HSF1, HSF2, ZBTB17, NR6A1, CYTH1, WDR82, ARC, SUMF2, SUMF1, GOT1L1, PDXP, HARBI1, CYTH2, PPIL3, ACSS3, GLOD4, HPF1, CYTH4, HSF4, GMPPB [Compleat; PMID 22036573]